Drug: Phenylephrine and promethazine
KEGG drug D11853

## Properties
* Component: (Phenylephrine hydrochloride  Phenylephrine), (Promethazine hydrochloride  Promethazine)

## Efficacy
* Cold remedy

## Products
* PROMETHAZINE HYDROCHLORIDE AND PHENYLEPHRINE HYDROCHLORIDE (Amneal Pharmaceuticals LLC)

## Comment
* Product:
* D11853<US>

## Cross-references
* PubChem:
* 433774528
